Reaction: L-Lysine + Acetyl-CoA <-> Coenzyme A + N6-Acetyl-L-lysine (SABIO-RK)
Pathways: Lysine degradation; Metabolic pathways
KEGG Reaction: R00454